Compound: alpha-Methylstyrene
KEGG compound C14395
Also called: 1-Methyl-1-phenylethylene; 2-Phenylpropene

Properties:
Formula: C9H10
Exact mass: 118.0783
Mol weight: 118.18

Cross-references:
CAS: 98-83-9
PubChem: 17395395
ChEBI: 35060
NIKKAJI: J3.582C
